Pathway figure: Alternative splicing regulation of the oncogenic MYC and RAS-MAPK pathways
Paper: Aberrant RNA Splicing in Cancer. Luisa Escobar-Hoyos, et al. Annu Rev Cancer Biol. ;3(1):167-185. PMC7453310, F3
Candidate Homo sapiens genes, from OCR of the figure and alias matching: MYC, HNRNPA1, SRSF1, MAX, EGFR, RAC1, SRPK1, MKNK2, EIF4E
Candidate Mus musculus genes, from OCR of the figure and alias matching: Myc, Hnrnpa1, Srsf1, Max, Egfr, Rac1, Srpk1, Mknk2, Eif4e

Caption: Alternative splicing regulation of the oncogenic MYC and RAS-MAPK pathways. (a) MYC increases the expression of splicing regulators PTB, SRSF1, and hnRNPA1, A2, and H, which in turn change the expression of isoforms of PKM, RAF, MAX, and S6K1. hnRNPA1, A2, and PTB promote the expression of PKM2, a variant of PKM that promotes aerobic glycolysis. hnRNPA1 has also been found to promote the expression of delta MAX, an isoform of MAX that further promotes MYC-dependent transformation and glycolytic gene expression. hnRNPH, under a MYC oncogenic background, promotes the expression of active oncogenic RAF while repressing the short RAF containing only the RBD, which inhibits RAS. The splicing factor SRSF1 can affect the splicing of S6K1, inducing oncogenic short isoforms of this kinase (h6A and h6C), which bind mTOR and enhance 4E-BP1 phosphorylation and cap-dependent translation.(b) Multiple splicing factor regulators change the expression of oncogenic isoforms of proteins involved in the RAS-MAPK pathway. Receptor tyrosine kinases, such as EGFR, are alternatively spliced to generate truncated isoforms, which act in a dominant-negative manner, or constitutively active isoforms (EGFRvIII), which are active regardless of ligand binding. RAS can be alternatively spliced to generate RAS4A, an isoform commonly found in cancers. RAS activates RAF, which can be alternatively spliced to generate a short isoform with RBDs that inhibit RAS or constitutively active isoforms containing only the kinase domain. hnRNPH inhibits the production of dominant-negative RAF isoforms. RAF phosphorylates MEK, which in turn phosphorylates ERK. ERK can phosphorylate MNK2, which is alternatively spliced and regulated by SRSF1. SRSF1 upregulates a pro-oncogenic MNK2B isoform and reduces the MNK2A isoform. Figure adapted from . Abbreviations: E, exon; hnRNP, heterogeneous nuclear ribonucleoprotein; RBD, RAS-binding domain.
